SutR regulon
Escherichia coli K-12 MG1655, RegulonDB 14.5

SutR (formely YdcN) regulates a set of genes involved in the utilization of sulfur . SutR is a small transcription factor with a helix-turn-helix (HTH) motif and belongs to the Cro-C1-type superfamily . Based on genomic SELEX screen analysis, it was identified as a highly probable regulator for 12-16 operons involved in various steps of sulfur utilization, playing an important role in the coordination of expression of the genes involved in this metabolic pathway . Genes identified by SELEX analysis include the following: paoC, xseB, thiI, ydcO, sutR, ynfG, ydiY, pfkB, fliZ, ypfN, yfgM, yfiC, tdcF, cysE, and yjcS. Four peaks were located in type A spacers of divergent transcription units (TUs), and eight peaks were identified within type B spacers upstream of one TU but downstream of the preceding TUs . A direct repeat GCGT motif of the SutR box was found in the yfiC, ydcO, and sutR genes, which are associated with group A spacers, and the palindromic sequence of GCGT(Nn)ACGC was identified for yfiC, thiI, ydcO, and sutR genes .

Encoded by: sutR
Also called: SutR; YdcN
Active forms: SutR
Regulator type: transcription factor
Targets: 8 genes (1 activated, 6 repressed, 1 both)
Site symmetry: inverted-repeat
Sequences: binding site in capitals, flanks in lower case

Regulated transcription units and genes:
- sutR (promoter sutRp, sigma70): sutR, DNA-binding transcriptional dual regulator SutR
    activator, site acgcatagtcACCTCGTGCGTTATAGCGTACAggcaccgtag at -54.5 from the transcription start; strong evidence (a person inferred or reviewed a computer inference of sequence function based on similarity to a consensus sequence.; binding of purified proteins; gene expression analysis). PMID 25406449
    repressor, site agcatttgtcCGTTATAACGCACAAGTGataaacttcc at -16.5 from the transcription start; strong evidence (a person inferred or reviewed a computer inference of sequence function based on similarity to a consensus sequence.; binding of purified proteins; gene expression analysis). PMID 25406449
- ydcO: ydcO, putative transport protein YdcO
    repressor, site ctacggtgccTGTACGCTATAACGCACGAGGTgactatgcgt at -15.5 from the first gene; strong evidence (a person inferred or reviewed a computer inference of sequence function based on similarity to a consensus sequence.; binding of purified proteins; gene expression analysis). PMID 25406449
- fliAZY (promoter fliAp1, sigma70): fliA, RNA polymerase sigma factor FliA; fliZ, DNA-binding transcriptional regulator FliZ; tcyJ, cystine ABC transporter periplasmic binding protein
    repressor; strong evidence (automated inference based on similarity to consensus sequences; binding of purified proteins; gene expression analysis). PMID 25406449
- cysE (promoter cysEp): cysE, serine acetyltransferase
    repressor; strong evidence (binding of purified proteins; gene expression analysis). PMID 25406449
- pfkB: pfkB, 6-phosphofructokinase 2
    repressor; weak evidence (high-throughput genomic selex-chip evidence; high-throughput expression microarray evidence). PMID 25406449
- ypfN: ypfN, PF13980 family protein YpfN
    activator; weak evidence (high-throughput genomic selex-chip evidence; high-throughput expression microarray evidence). PMID 25406449
